Automatic matches of the figure's words to Homo sapiens gene names (unchecked): GABPA, NFE2L2, HMOX1, BCL2, CHMP2A, NFKB1

Caption: The schematic diagram of OECs transplantation on CCH-induced cognitive dysfunction and brain damages.
Paper: Olfactory ensheathing cells transplantation attenuates chronic cerebral hypoperfusion induced cognitive dysfunction and brain damages by activating Nrf2/HO-1 signaling pathway. Ailing Yu, et al. Am J Transl Res. 2018;10(10):3111-3121. PMC6220231, F7
Pathway figure: The schematic diagram of OECs transplantation on CCH-induced cognitive dysfunction and brain damages
